Apex1 (MGI:MGI:88042)
GO-CAM causal activity model. Organism: Mus musculus.

Annotated activities:
- Apex1 acts causally upstream of or within cell redox homeostasis [direct assay: PMID 14594818]
Other statements:
- Apex1 (located in cytoplasm) [direct assay: PMID 14594818]
- Apex1 (located in nucleus) [direct assay: PMID 14594818]